MNXR129850: reaction in the MetaNetX namespace

Reaction: Tyr-Phe + H2O = L-phenylalanine + L-tyrosine
Mass and charge balanced.
EC numbers: 3.4.13

The same reaction in each source database:
- SABIO-RK 10583: H2O + Tyr-Phe = Tyrosine + Phenylalanine
